EC 1.1.1.9: D-xylulose reductase (BRENDA) (part 4 of 4)
Reaction: xylitol + NAD+ = D-xylulose + NADH + H+

Jo, J.H.; Park, Y.C.; Jin, Y.S.; Seo, J.H. Construction of efficient xylose-fermenting Saccharomyces cerevisiae through a synthetic isozyme system of xylose reductase from Scheffersomyces stipitis (2017), Biores. Technol., 241, 88-94 .
Organisms: Scheffersomyces stipitis, Scheffersomyces stipitis ATCC 58785, Scheffersomyces stipitis NBRC 10063, Scheffersomyces stipitis NRRL Y-11545
Protein: XYL2 (P22144) [Scheffersomyces stipitis, Scheffersomyces stipitis ATCC 58785, Scheffersomyces stipitis NBRC 10063, Scheffersomyces stipitis NRRL Y-11545]
Natural substrates and products: xylitol + NAD+ <=> D-xylulose + NADH + H+ [Scheffersomyces stipitis, Scheffersomyces stipitis NRRL Y-11545, Scheffersomyces stipitis NBRC 10063, Scheffersomyces stipitis ATCC 58785]
Cofactors: NAD+ [Scheffersomyces stipitis]; NADH [Scheffersomyces stipitis]
Function: metabolism (one xylose-assimilating pathway consists of xylose reductase (XR, XYL1) and xylitol dehydrogenase (XDH, XYL2, EC 1.1.1.9) from Scheffersomyces stipitis. XR reduces xylose to xylitol by using NAD(P)H as cofactor and XDH further oxidizes xylitol to xylulose using NAD+. While the XR-XDH pathway can offer higher metabolic fluxes than the xylose isomerase (XI) pathway, it accumulates xylitol which is produced due to cofactor imbalance caused by different cofactor requirement between XR and XDH) [Scheffersomyces stipitis]
Variants: construction of efficient xylose-fermenting Saccharomyces cerevisiae strain DXS through a synthetic isozyme system of xylose reductase from Scheffersomyces stipitis. The xylose-metabolic genes XYL1 (EC 1.1.1.307), XYL2, and XYL3 (EC 2.7.1.17) from Scheffersomyces stipitis are introduced into Saccharomyces cerevisiae. Construction of control strains SR6 and MM through random integration of the XR (NADPH) or mXR (NADH) expression cassette, respectively, at the multipled elements of the genome of Saccharomyces cerevisiae strain D452-2. Fermentation parameters of engineered Saccharomyces cerevisiae strains in mixed sugar fermentations (glucose and xylose), overview [Scheffersomyces stipitis]
Cloning: gene xyl2, the xylose-metabolic gene XYL2 from Scheffersomyces stipitis is introduced into Saccharomyces cerevisiae [Scheffersomyces stipitis]
Names used: XDH [Scheffersomyces stipitis]; XYL2 [Scheffersomyces stipitis]; xylitol dehydrogenase [Scheffersomyces stipitis]

Cunha, J.T.; Soares, P.O.; Romani, A.; Thevelein, J.M.; Domingues, L. Xylose fermentation efficiency of industrial Saccharomyces cerevisiae yeast with separate or combined xylose reductase/xylitol dehydrogenase and xylose isomerase pathways (2019), Biotechnol. Biofuels, 12, 20 .
Organisms: Saccharomyces cerevisiae, Saccharomyces cerevisiae ATCC 204508
Protein: XYL2 (Q07993) [Saccharomyces cerevisiae, Saccharomyces cerevisiae ATCC 204508]
Natural substrates and products: xylitol + NAD+ <=> D-xylulose + NADH + H+ [Saccharomyces cerevisiae, Saccharomyces cerevisiae ATCC 204508]
Cofactors: NAD+ [Saccharomyces cerevisiae]; NADH [Saccharomyces cerevisiae]
Variants: Saccharomyces cerevisiae, the preferred microorganism for large-scale ethanol production, does not naturally consume xylose. Xylose isomerase (XI) and xylose reductase/xylitol dehydrogenase (XR/XDH) pathways are introduced into two robust industrial Saccharomyces cerevisiae strains, PE-2DELTAGRE3 and CA11, evaluated in synthetic media and corn cob hemicellulosic hydrolysate (non-detoxified corn cob hydrolysate) and the results are correlated with the differential enzyme activities found in the xylose-pathway engineered strains, evaluation of xylose fermentation capacity in oxygen-deprived conditions at 30°C and 40°C. Regarding the CA11-derived strains, the XR activity is higher in the strain with both pathways than in the one solely expressing XR/XDH, while the XDH activity at 30°C is higher in the CA11-XR/XDH strain. The sole expression of XI increases the fermentative capacity of both strains in synthetic media at 30°C and 40°C: decreasing xylitol accumulation and improving xylose consumption and ethanol production. Similar results are observed in fermentations of detoxified hydrolysate. However, in the presence of lignocellulosic-derived inhibitors, a positive synergistic effect results from the expression of both XI and XR/XDH, possibly caused by a cofactor equilibrium between the XDH and furan detoxifying enzymes, increasing the ethanol yield by more than 38%. Advantage of using the XI from Clostridium phytofermentans to attain high ethanol productivities and yields from xylose, and the simultaneous utilization of XR/XDH and XI pathways compared to the single expression of XR/XDH or XI improves ethanol production from non-detoxified hemicellulosic hydrolysates [Saccharomyces cerevisiae]
pH optimum: 7 (assay at) [Saccharomyces cerevisiae]
Temperature optimum: 30 °C (assay at) [Saccharomyces cerevisiae]
Cloning: recombinant enzyme expression in Saccharomyces cerevisiae strain CA11 (isolated from Brazilian Cachaca fermentation processes) and in strain PE-2DELTAGRE3 (isolated from Brazilian first generation bioethanol plants), coepxression with xylose reductase (XR) [Saccharomyces cerevisiae]
Names used: XDH [Saccharomyces cerevisiae]; XYL2 [Saccharomyces cerevisiae]; xylitol dehydrogenase [Saccharomyces cerevisiae]

Fan, E.S.; Lu, K.W.; Wen, R.C.; Shen, C.R. Photosynthetic reduction of xylose to xylitol using cyanobacteria (2020), Biotechnol. J., 15, e1900354 .
Organisms: Scheffersomyces stipitis, Scheffersomyces stipitis ATCC 58785, Scheffersomyces stipitis NBRC 10063, Scheffersomyces stipitis NRRL Y-11545
Protein: XYL2 (P22144) (Pichia stipitis) [Scheffersomyces stipitis, Scheffersomyces stipitis ATCC 58785, Scheffersomyces stipitis NBRC 10063, Scheffersomyces stipitis NRRL Y-11545]
Natural substrates and products: D-xylulose + NADH + H+ <=> xylitol + NAD+ [Scheffersomyces stipitis, Scheffersomyces stipitis NRRL Y-11545, Scheffersomyces stipitis NBRC 10063, Scheffersomyces stipitis ATCC 58785]
Cofactors: NAD+ [Scheffersomyces stipitis]; NADH [Scheffersomyces stipitis]
KM: Michaelis-Menten kinetics [Scheffersomyces stipitis]
Specific activity: enzyme activities in different engineered Synechococcus elongatus strain PCC7942 variants, overview [Scheffersomyces stipitis]
Function: metabolism (biosynthesis of xylitol can be achieved from two distinctive routes, one occurs via the activity of NADPH-dependent xylose reductase (XR, EC 1.1.1.307), reducing xylose directly into xylitol. The other one proceeds via formation of the intermediate xylulose through xylose isomerase (XI, EC 5.3.1.5) followed by NADH-dependent reduction via the xylitol dehydrogenase (XDH). Both of the metabolic routes originate from xylose dissimilation and can lead to formation of xylulose-5-phosphtate, the entrance point of pentose phosphate pathway) [Scheffersomyces stipitis]
Variants: efficient uptake and reduction of xylose photoautotrophically in Synechococcus elongatus strain PCC7942 are demonstrated upon introduction of an effective xylose transporter from Escherichia coli (Ec-XylE) and the NADPH-dependent xylose reductase from Candida boidinii (Cb-XR). Simultaneous activation of xylose uptake and matching of cofactor specificity enables an average xylitol yield of 0.9 g/g xylose and a maximum productivity of about 0.15 g/l/day/OD with increased level of xylose supply. High-density conversion of xylose to xylitol using concentrated resting cells further pushes the titer of xylitol formation to 33 g/l in six days with 85% of maximum theoretical yield. Comparison of the efficiencies of the two routes for xylitol biosynthesis, detailed overview [Scheffersomyces stipitis]
pH optimum: 7 (assay at) [Scheffersomyces stipitis]
Temperature optimum: 30 °C (in vivo assay at) [Scheffersomyces stipitis]
Cloning: gene xyl2, recombinant expression of the enzyme in Synechococcus elongatus strain PCC7942, functional co-expression with a xylose transporter from Escherichia coli, Ec-XylE [Scheffersomyces stipitis]
Names used: NADH-dependent XDH [Scheffersomyces stipitis]; NADH-dependent xylitol dehydrogenase [Scheffersomyces stipitis]; Ps-XDH [Scheffersomyces stipitis]; XYL2 [Scheffersomyces stipitis]

Mouro, A.; Santos, A.; Agnolo, D.; Gubert, G.; Bon, E.; Rosa, C.; Fonseca, C.; Stambuk, B. Combining xylose reductase from Spathaspora arborariae with xylitol dehydrogenase from Spathaspora passalidarum to promote xylose consumption and fermentation into xylitol by Saccharomyces cerevisiae (2020), Fermentation, 6, 72 .
Organisms: Spathaspora passalidarum, Spathaspora passalidarum UFMG-CM-Y474
Protein: isolated from rotting wood in Roraima, Brazil [Spathaspora passalidarum, Spathaspora passalidarum UFMG-CM-Y474]
Natural substrates and products: xylitol + NAD+ <=> D-xylulose + NADH + H+ [Spathaspora passalidarum, Spathaspora passalidarum UFMG-CM-Y474]
Cofactors: NAD+ [Spathaspora passalidarum]; NADH [Spathaspora passalidarum]
KM: Michaelis-Menten kinetics [Spathaspora passalidarum]; 0.52 mM for NAD+ (recombinant enzyme, pH 9.0, 35°C) [Spathaspora passalidarum]; 86 mM for xylitol (recombinant enzyme, pH 9.0, 35°C) [Spathaspora passalidarum]
Specific activity: 0.003 µmol/min/mg (native enzyme, substrate xylose and NADP+, pH 9.0, 35°C) [Spathaspora passalidarum]; 1.29 µmol/min/mg (native enzyme, substrate xylitol and NAD+, pH 9.0, 35°C) [Spathaspora passalidarum]; 2.2 µmol/min/mg (recombinant enzyme expressed in Saccharomyces cerevisiae strain CEN.PK2-1C, substrate xylitol and NAD+, pH 9.0, 35°C) [Spathaspora passalidarum]; 2.95 µmol/min/mg (recombinant enzyme expressed in Saccharomyces cerevisiae strain CEN.PK2-1C, co-expressed with xylose reductase from Spathaspora arborariae, substrate xylitol and NAD+, pH 9.0, 35°C) [Spathaspora passalidarum]
Variants: combination of xylose reductase from Spathaspora arborariae with xylitol dehydrogenase from Spathaspora passalidarum to promote xylose consumption and fermentation into xylitol in Saccharomyces cerevisiae. Recombinant co-expression of Spathaspora arborariae xylose reductase gene (SaXYL1) that accepts both NADH and NADPH as co-substrates, and of Spathaspora passalidarum strain UFMG-HM.19.1AT NADPH-dependent xylose reductase (SpXYL1.1 gene) or the SpXYL2.2 gene from Spathaspora passalidarum strain UFMG-CM-Y474 in a Saccharomyces cerevisiae strain overexpressing the native XKS1 gene encoding xylulokinase, as well as being deleted in the alkaline phosphatase encoded by the PHO13 gene. Strains expressing the Spathaspora enzymes consumes xylose with xylitol as the major fermentation product. Higher specific growth rates, xylose consumption, and xylitol volumetric productivities are obtained by the co-expression of the SaXYL1 and SpXYL2.2 genes, when compared with the co-expression of the NADPH-dependent SpXYL1.1 xylose reductase. During glucose-xylose co-fermentation by the strain with co-expression of the SaXYL1 and SpXYL2.2 genes, both ethanol and xylitol are produced efficiently. Method development and evaluation, detailed overview [Spathaspora passalidarum]
pH optimum: 9 (xylitol oxidation, assay at) [Spathaspora passalidarum]
Temperature optimum: 35 °C (xylitol oxidation, assay at) [Spathaspora passalidarum]
Cloning: gene SpXYL2.2, recombinant expression of the enzyme in Saccharomyces cerevisiae strain CEN.PK2-1C (MATa leu2-3112 ura3-52 trp1-289 his3-DELTA1 MAL2-8c SUC2), subcloning in Escherichia coli strain DH5alpha, co-expression with xylose reductase from Spathaspora arborariae [Spathaspora passalidarum]
Names used: SpXYL2.2 [Spathaspora passalidarum]; XDH [Spathaspora passalidarum]; xylitol dehydrogenase [Spathaspora passalidarum]

Sukpipat, W.; Komeda, H.; Prasertsan, P.; Asano, Y. Purification and characterization of xylitol dehydrogenase with L-arabitol dehydrogenase activity from the newly isolated pentose-fermenting yeast Meyerozyma caribbica 5XY2 (2017), J. Biosci. Bioeng., 123, 20-27 .
Organisms: Meyerozyma caribbica, Meyerozyma caribbica 5XY2
Protein: A0A1B4XTS0 (isolated from an alcohol fermentation starter in Thailand) [Meyerozyma caribbica, Meyerozyma caribbica 5XY2]
Natural substrates and products: xylitol + NAD+ <=> D-xylulose + NADH + H+ [Meyerozyma caribbica, Meyerozyma caribbica 5XY2]
Substrates and products: D-sorbitol + NAD+ <=> D-fructose + NADH + H+ [Meyerozyma caribbica, Meyerozyma caribbica 5XY2]; L-arabitol + NAD+ <=> L-xylulose + NADH + H+ (about 20% activity compared to xylitol, reaction of EC 1.1.1.12) [Meyerozyma caribbica, Meyerozyma caribbica 5XY2]; the enzyme has L-arabitol dehydrogenase (LAD, EC 1.1.1.12) activity and also exhibits broad specificity to polyols, such as xylitol, D-sorbitol, ribitol, and L-arabitol. Xylitol is the preferred substrate [Meyerozyma caribbica, Meyerozyma caribbica 5XY2]; ribitol + NAD+ <=> D-ribulose + NADH + H+ [Meyerozyma caribbica]; xylitol + NAD+ <=> D-xylulose + NADH + H+ (preferred substrates) [Meyerozyma caribbica, Meyerozyma caribbica 5XY2]; xylitol + NADP+ <=> D-xylulose + NADPH + H+ (very low activity with NADP+) [Meyerozyma caribbica]
Cofactors: NAD+ [Meyerozyma caribbica]; NADH [Meyerozyma caribbica]; NADP+ (poor activity) [Meyerozyma caribbica]
Metals and ions: Cu2+ (activates) [Meyerozyma caribbica]; Fe2+ (activates) [Meyerozyma caribbica]; after incubation with ZnSO4, ZnCl2, FeCl2, and CuCl2, 40, 37, 30, and 25%, respectively, of the activity of the metal-free enzyme is restored. Poorer effects by Fe3+, Cd2+, and Ca2+, while Ni2+, Mn2+, Co2+, Mg2+, K+, and Na+ do not exert restorative effects [Meyerozyma caribbica]; Zn2+ (required, the zinc ADH signature and conserved coenzyme binding motif are observed in the amino acid sequence of McXDH at positions 65-76 and 183-188 and are completely conserved among McXDH and XDHs from other yeasts and filamentous fungi) [Meyerozyma caribbica]
Inhibitors (-): diphenylhydantoine (moderate inhibition) [Meyerozyma caribbica]; DTT (slight inhibition) [Meyerozyma caribbica]; EDTA (strong inhibition) [Meyerozyma caribbica]; EGTA (moderate inhibition) [Meyerozyma caribbica]; furfural (moderate inhibition) [Meyerozyma caribbica]; iodoacetamide (moderate inhibition) [Meyerozyma caribbica]; iodoacetic acid (strong inhibition) [Meyerozyma caribbica]; o-phenanthroline (strong inhibition) [Meyerozyma caribbica]; potassium ferricyanide (K4[Fe(CN)6], moderate inhibition) [Meyerozyma caribbica]; Sodium fluoride (moderate inhibition) [Meyerozyma caribbica]; Tiron (strong inhibition) [Meyerozyma caribbica]
KM: 0.1 mM for NAD+ (pH 7.0, 30°C, recombinant enzyme, with xylitol) [Meyerozyma caribbica]; 0.11 mM for NAD+ (pH 7.0, 30°C, native enzyme, with xylitol) [Meyerozyma caribbica]; 7.28 mM for NADP+ (pH 7.0, 30°C, native enzyme, with xylitol) [Meyerozyma caribbica]; 15.8 mM for ribitol (pH 7.0, 30°C, native enzyme) [Meyerozyma caribbica]; 16 mM for xylitol (pH 7.0, 30°C, recombinant enzyme) [Meyerozyma caribbica]; 16.1 mM for xylitol (pH 7.0, 30°C, native enzyme) [Meyerozyma caribbica]; 21.2 mM for D-sorbitol (pH 7.0, 30°C, native enzyme) [Meyerozyma caribbica]; 31.1 mM for L-arabitol (pH 7.0, 30°C, native enzyme) [Meyerozyma caribbica]; 132 mM for L-arabitol (pH 7.0, 30°C, recombinant enzyme) [Meyerozyma caribbica]
kcat: 3.27 s-1 for NADP+ (pH 7.0, 30°C, native enzyme, with xylitol) [Meyerozyma caribbica]; 3.35 s-1 for L-arabitol (pH 7.0, 30°C, native enzyme) [Meyerozyma caribbica]; 4.48 s-1 for ribitol (pH 7.0, 30°C, native enzyme) [Meyerozyma caribbica]; 8.28 s-1 for D-sorbitol (pH 7.0, 30°C, native enzyme) [Meyerozyma caribbica]; 18 s-1 for xylitol (pH 7.0, 30°C, native enzyme) [Meyerozyma caribbica]; 18.5 s-1 for NAD+ (pH 7.0, 30°C, native enzyme, with xylitol) [Meyerozyma caribbica]
kcat/KM: 0.11 mM-1 s-1 for L-arabitol (pH 7.0, 30°C, native enzyme) [Meyerozyma caribbica]; 0.28 mM-1 s-1 for ribitol (pH 7.0, 30°C, native enzyme) [Meyerozyma caribbica]; 0.39 mM-1 s-1 for D-sorbitol (pH 7.0, 30°C, native enzyme) [Meyerozyma caribbica]; 0.45 mM-1 s-1 for NADP+ (pH 7.0, 30°C, native enzyme, with xylitol) [Meyerozyma caribbica]; 1.12 mM-1 s-1 for xylitol (pH 7.0, 30°C, native enzyme) [Meyerozyma caribbica]; 168.18 mM-1 s-1 for NAD+ (pH 7.0, 30°C, native enzyme, with xylitol) [Meyerozyma caribbica]
Specific activity: 0.4 µmol/min/mg (about, purified recombinant enzyme, substrates L-arabitol and NAD+, pH 7.0, 30°C) [Meyerozyma caribbica]; 2 µmol/min/mg (purified recombinant enzyme, substrates xylitol and NAD+, pH 7.0, 30°C) [Meyerozyma caribbica]; 4.9 µmol/min/mg (purified native enzyme, substrates L-arabitol and NAD+, pH 7.0, 30°C) [Meyerozyma caribbica]
Function: evolution (the enzyme belongs to the medium-chain dehydrogenase/reductase (MDR) superfamily and polyol dehydrogenase (PDH) subfamily. The enzyme contains the typical NAD+-binding motif GxGxxG of MDR family enzymes) [Meyerozyma caribbica]; physiological function (the organism catabolizes L-arabinose as well as D-glucose and D-xylose. The highest production amounts of ethanol from D-glucose, xylitol from D-xylose, and L-arabitol from L-arabinose were 0.45 g/g D-glucose, 0.60 g/g D-xylose, and 0.61 g/g L-arabinose with 21.7 g/l ethanol, 20.2 g/l xylitol, and 30.3 g/l L-arabitol, respectively. The enzyme has L-arabitol dehydrogenase (LAD) activity and also exhibits broad specificity to polyols, such as xylitol, D-sorbitol, ribitol, and L-arabitol. Xylitol is the preferred substrate) [Meyerozyma caribbica]
Subunits: homopentamer (5 * 39000, SDS-PAGE) [Meyerozyma caribbica]
Molecular weight: 195000 Da (gel filtration) [Meyerozyma caribbica]
pH optimum: 9.5 [Meyerozyma caribbica]
Temperature optimum: 40 °C [Meyerozyma caribbica]
Thermal stability: 45-60 °C (the enzyme partially loses its activity at 45-55°C and completely loses activity at temperatures greater than 60°C. McXDH exhibits activities of approximately 81% and 51% at 30°C and 35°C after 30 min incubation) [Meyerozyma caribbica]
Cloning: gene xyl2, DNA and amino acid sequence determination and analysis, sequence comparisons, recombinant expression of N-terminally His-tagged enzyme in Escherichia coli strain BL21(DE3) [Meyerozyma caribbica]
Purification: native enzyme by dialysis, anion exchange chromatography, ammoniuim sulfate fractionation, hydrophobic interaction chromatography, again dialysis and another different step off anion exchange chromatography, dialysis, and gel filtration, followed by repeating the last anion exchange chromatographic step. Recombinant His-tagged enzyme from Escherichia coli strain BL21(DE3) by nickel affinity chromatography, dialysis, and anion exchange chromatography [Meyerozyma caribbica]
Names used: McXDH [Meyerozyma caribbica]; see also EC 1.1.1.12 [Meyerozyma caribbica]; XDH [Meyerozyma caribbica]; XYL2 [Meyerozyma caribbica]; xylitol dehydrogenase [Meyerozyma caribbica]

Han, X.; Hu, X.; Zhou, C.; Wang, H.; Li, Q.; Ouyang, Y.; Kuang, X.; Xiao, D.; Xiang, Q.; Yu, X.; Li, X.; Gu, Y.; Zhao, K.; Chen, Q.; Ma, M. Cloning and functional characterization of xylitol dehydrogenase genes from Issatchenkia orientalis and Torulaspora delbrueckii (2020), J. Biosci. Bioeng., 130, 29-35 .
Organisms: Pichia kudriavzevii, Pichia kudriavzevii QLB_09, Scheffersomyces stipitis, Scheffersomyces stipitis ATCC 58785, Scheffersomyces stipitis NBRC 10063, Scheffersomyces stipitis NRRL Y-11545, Torulaspora delbrueckii, Torulaspora delbrueckii BLQ_03
Protein: A0A3S7PMB5 (Issatchenkia orientalis, a multistress-tolerant yeast) [Pichia kudriavzevii, Pichia kudriavzevii QLB_09]; XYL2 (P22144) (Pichia stipitis) [Scheffersomyces stipitis, Scheffersomyces stipitis ATCC 58785, Scheffersomyces stipitis NBRC 10063, Scheffersomyces stipitis NRRL Y-11545]; A0A3S7PMC4 (Candida colliculosa, a multistress-tolerant yeast) [Torulaspora delbrueckii, Torulaspora delbrueckii BLQ_03]
Natural substrates and products: xylitol + NAD+ <=> D-xylulose + NADH + H+ [Scheffersomyces stipitis, Pichia kudriavzevii, Torulaspora delbrueckii, Pichia kudriavzevii QLB_09, Scheffersomyces stipitis NRRL Y-11545, Scheffersomyces stipitis NBRC 10063, Scheffersomyces stipitis ATCC 58785, Torulaspora delbrueckii BLQ_03]
Cofactors: NAD+ (strictly dependent on) [Scheffersomyces stipitis]; NAD+ (strictly dependent on, residues Val180, Asp200, and Lys205 are responsible for NAD+ binding. Especially, Asp200 in TdXyl2p determines the specificity for NAD+, which forms double-hydrogen bonds to the hydroxyl groups in the ribosyl moiety of NAD+) [Torulaspora delbrueckii]; NAD+ (strictly dependent on, residues Val192, Asp212, and Lys217 are responsible for NAD+ binding. Especially, Asp212 in IoXyl2p determines the specificity for NAD+, which forms double-hydrogen bonds to the hydroxyl groups in the ribosyl moiety of NAD+) [Pichia kudriavzevii]; NADH [Scheffersomyces stipitis, Pichia kudriavzevii, Torulaspora delbrueckii]
Metals and ions: Mg2+ (activates) [Pichia kudriavzevii, Torulaspora delbrueckii]; KCl has not a strong effect on the enzyme activity at 0.1-1.0 [Pichia kudriavzevii]
Activators (+): glycerol has not a strong effect on the enzyme activity at 1-10 mM [Scheffersomyces stipitis, Pichia kudriavzevii, Torulaspora delbrueckii]; NaCl (gradually activates the enzyme with increasing concentrations of 0.1-1.0 M) [Pichia kudriavzevii]
Inhibitors (-): 2-mercaptoethanol (slight inhibition) [Scheffersomyces stipitis, Torulaspora delbrueckii]; EDTA (strong inhibition at 1-10 mM) [Pichia kudriavzevii, Torulaspora delbrueckii]; EDTA (strong inhibition at 1 mM, very strong inhibition at 5-10 mM) [Scheffersomyces stipitis]; KCl (gradually inhibits the enzyme with increasing concentrations of 0.1-1.0 M) [Scheffersomyces stipitis, Torulaspora delbrueckii]; Mg2+ (slight inhibition) [Scheffersomyces stipitis]; glycerol has not a strong effect on the enzyme activity at 1-10 mM [Pichia kudriavzevii, Scheffersomyces stipitis, Torulaspora delbrueckii]; NaCl (gradually inhibits the enzyme with increasing concentrations of 0.1-1.0 M) [Scheffersomyces stipitis, Torulaspora delbrueckii]
KM: 10.38 mM for xylitol (pH 7.0, 30°C, recombinant enzyme) [Pichia kudriavzevii]; 17.64 mM for xylitol (pH 7.0, 30°C, recombinant enzyme) [Scheffersomyces stipitis]; 20.96 mM for xylitol (pH 7.0, 30°C, recombinant enzyme) [Torulaspora delbrueckii]
kcat: 13.28 s-1 for xylitol (pH 7.0, 30°C, recombinant enzyme) [Torulaspora delbrueckii]; 15.015 s-1 for xylitol (pH 7.0, 30°C, recombinant enzyme) [Pichia kudriavzevii]; 19.62 s-1 for xylitol (pH 7.0, 30°C, recombinant enzyme) [Scheffersomyces stipitis]
kcat/KM: 1.024 mM-1 s-1 for xylitol (pH 7.0, 30°C, recombinant enzyme) [Pichia kudriavzevii]; 1.11 mM-1 s-1 for xylitol (pH 7.0, 30°C, recombinant enzyme) [Scheffersomyces stipitis]; 1.24 mM-1 s-1 for xylitol (pH 7.0, 30°C, recombinant enzyme) [Torulaspora delbrueckii]
Specific activity: 10.71 µmol/min/mg (pH 7.0, 30°C, recombinant enzyme with xylitol and NAD+ as substrates) [Torulaspora delbrueckii]; 13.29 µmol/min/mg (pH 7.0, 30°C, recombinant enzyme with xylitol and NAD+ as substrates) [Scheffersomyces stipitis]; 14.66 µmol/min/mg (pH 7.0, 30°C, recombinant enzyme with xylitol and NAD+ as substrates) [Pichia kudriavzevii]
Function: enzyme IoXyl2p ahs the conserved domain GxGxxG (Gly188-Gly190-Gly193 in IoXyl2p) for cofactor binding [Pichia kudriavzevii]; enzyme TdXyl2p has the conserved domain GxGxxG (Gly176-Gly178-Gly181 in TdXyl2p) for cofactor binding [Torulaspora delbrueckii]
Localisation: cytoplasm [Scheffersomyces stipitis, Pichia kudriavzevii, Torulaspora delbrueckii]
Subunits: x * 38000, SDS-PAGE [Torulaspora delbrueckii]; x * 38500, SDS-PAGE [Scheffersomyces stipitis]; x * 40100, SDS-PAGE [Pichia kudriavzevii]
pH optimum: 7.5 (oxidation of xylitol) [Scheffersomyces stipitis]; 8 (oxidation of xylitol) [Pichia kudriavzevii]; 8.5 (oxidation of xylitol) [Torulaspora delbrueckii]
pH range: 5.5-9 (over 50% of maximal activity within this range, profile overview) [Scheffersomyces stipitis]; 6-9 (over 50% of maximal activity within this range, profile overview) [Pichia kudriavzevii]; 6.5-9 (over 50% of maximal activity within this range, profile overview) [Torulaspora delbrueckii]
Temperature optimum: 35 °C (oxidation of xylitol) [Scheffersomyces stipitis, Torulaspora delbrueckii]; 45 °C (oxidation of xylitol) [Pichia kudriavzevii]
Temperature range: 20-55 °C (over 40% of maximal activity within this range, profile overview) [Scheffersomyces stipitis]; 25-60 °C (over 40% of maximal activity within this range, profile overview) [Pichia kudriavzevii]; 25-55 °C (over 40% of maximal activity within this range, profile overview) [Torulaspora delbrueckii]
Cloning: gene Xyl2, DNA and amino acid sequence determination and analysis, sequence comparisons [Pichia kudriavzevii]
Application: synthesis (enzyme IoXyl2p from Issatchenkia orientalis is considered to be an attractive candidate for the construction of genetically engineered Saccharomyces cerevisiae for efficient fermentation of carbohydrate in lignocellulosic hydrolysate) [Pichia kudriavzevii]; synthesis (enzyme TdXyl2p from Torulaspora delbrueckii is considered to be an attractive candidate for the construction of genetically engineered Saccharomyces cerevisiae for efficient fermentation of carbohydrate in lignocellulosic hydrolysate) [Torulaspora delbrueckii]
Names used: IoXyl2p [Pichia kudriavzevii]; SsXyl2p [Scheffersomyces stipitis]; TdXyl2p [Torulaspora delbrueckii]; XDH [Scheffersomyces stipitis, Pichia kudriavzevii, Torulaspora delbrueckii]; XYL2 [Scheffersomyces stipitis, Pichia kudriavzevii, Torulaspora delbrueckii]

Guo, J.; Huang, S.; Chen, Y.; Guo, X.; Xiao, D. Heterologous expression of Spathaspora passalidarum xylose reductase and xylitol dehydrogenase genes improved xylose fermentation ability of Aureobasidium pullulans (2018), Microb. Cell Fact., 17, 64 .
Organisms: Spathaspora passalidarum, Spathaspora passalidarum 11-Y1, Spathaspora passalidarum NRRL Y-27907
Protein: XYL2.1 (G3AIB3), XYL2.2 (G3AIP8) (XYL2.1 (G3AIB3): gene XYL2.1; XYL2.2 (G3AIP8): gene XYL2.2) [Spathaspora passalidarum, Spathaspora passalidarum 11-Y1]; XYL2.2 (G3AIP8) (gene XYL2.2) [Spathaspora passalidarum NRRL Y-27907]
Natural substrates and products: xylitol + NAD+ <=> D-xylulose + NADH + H+ [Spathaspora passalidarum, Spathaspora passalidarum 11-Y1, Spathaspora passalidarum NRRL Y-27907]
Cofactors: NAD+ [Spathaspora passalidarum]; NADH [Spathaspora passalidarum]
Variants: the combinatorial expression of two xylose reductase (XR) genes and two xylitol dehydrogenase (XDH) genes from Spathaspora passalidarum and the heterologous expression of the Piromyces sp. xylose isomerase (XI) gene are induced in Aureobasidium pullulans strain CBS 110374. Overexpression of XYL1.2 (encoding XR) and XYL2.2 (encoding XDH) is the most beneficial for xylose utilization, resulting in a 17.76% increase in consumed xylose compared with the parent strain, whereas the introduction of the Piromyces sp. XI pathway fails to enhance xylose utilization efficiency. Construction of knock-in mutants, method, evaluation of internal redox state, xylose utilization and cell growth of the recombinant strains, pH 5.8, 28°C, comparison the fermentation abilities of the parent strain and the recombinant strains using several carbon sources, overview [Spathaspora passalidarum]
Temperature optimum: 28 °C (in vivo assay at, recombinant enzyme) [Spathaspora passalidarum]
Cloning: gene XYL2.1, recombinant expression in Aureobasidium pullulans strain CBS 110374 [Spathaspora passalidarum]
Names used: XDH [Spathaspora passalidarum]; XYL2.1 [Spathaspora passalidarum]; XYL2.2 [Spathaspora passalidarum]; xylitol dehydrogenase [Spathaspora passalidarum]